Organism: Homo sapiens
Source: PhosphoSitePlus regulatory sites

Modified sites with a known effect (2):
- T735 phosphorylation: KPFPAPQtPGRLQPA | function: activity, induced; intracellular localization; enzymatic activity, induced | process: cell cycle regulation; carcinogenesis, induced; apoptosis, induced; cell growth, induced; apoptosis, inhibited | PMID 12058067; 20188673; 21586567; 23955714; 34743207; 37046278
- S819 phosphorylation: QRQNRVDsKETEC__ | function: enzymatic activity, induced | PMID 20188673

Protein: ADAM17 (ADAM metallopeptidase domain 17)
Protein type: EC 3.4.24.86; Membrane protein, integral; Motility/polarity/chemotaxis; Protease
UniProt: P78536
